Pathway: selenocysteinyl-tRNA(Sec) biosynthesis
Organism: Cutibacterium acnes (strain DSM 16379 / KPA171202) (Propionibacterium acnes)

Class: Aminoacyl-tRNA biosynthesis

Sub-pathway: L-seryl-tRNA(Sec) from L-serine and tRNA(Sec)
Step 1 of 1: Serine--tRNA ligase, gene serS (PPA2219), UniProt Q6A5P0, EC 6.1.1.11
  tRNA(Ser) + L-serine + ATP = L-seryl-tRNA(Ser) + AMP + diphosphate + H(+) [RHEA:12292]
  tRNA(Sec) + L-serine + ATP = L-seryl-tRNA(Sec) + AMP + diphosphate + H(+) [RHEA:42580]
  Location: Cytoplasm
  Function: Catalyzes the attachment of serine to tRNA(Ser). Is also able to aminoacylate tRNA(Sec) with serine, to form the misacylated tRNA L-seryl-tRNA(Sec), which will be further converted into selenocysteinyl-tRNA(Sec).
  Evidence for the pathway: by sequence model
